acyl carrier protein activation

2 reactions in ModelSEED biochemistry, ordered through shared intermediates.

1. CoA:apo-[acyl-carrier-protein] pantetheinephosphotransferase (rxn06023): CoA + apo-ACP <=> Adenosine 3-5-bisphosphate + ACP. EC 2.7.8.-, 2.7.8.7
2. unnamed reaction (rxn40782): CoA + Myosin light chain <=> Adenosine 3-5-bisphosphate + H+ + ACP. EC 2.7.8.7

Classes: Activation; Interconversions; Activation/Inactivation/Interconversion; Cofactor, Prosthetic Group, Electron Carrier, and Vitamin Biosynthesis

Contained in: acyl carrier protein metabolism